A compound

## Properties
Formula: C22H24O8
Exact mass: 416.1471
Mol weight: 416.42

Name of this compound: Lophotoxin
KEGG compound C13680

## Cross-references
CAS: 78697-56-0
PubChem: 586272
KNApSAcK: C00039655
NIKKAJI: J342.191K
